Mechanism of DQP on cardiac lipid and glucose metabolism
The Effect of Chinese Medicine on Lipid and Glucose Metabolism in Acute Myocardial Infarction Through PPARγ Pathway. Qian Zhang, et al. Front Pharmacol. 2018;9:1209. PMC6207917, FIGURE 6

Potential mechanism of DQP on cardiac lipid and glucose metabolism. DQP regulated multiple key molecules, including ACADL and SCP2 in FAO. Moreover, DQP also targeted on PPARγ signaling pathways (the up-regulating/down-regulating molecules shown in red/blue, respectively).

Automatic matches of the figure's words to Homo sapiens gene names (unchecked): CPT1A, ACADL, GSK3B, SCP2
